Ortholog: two-component system, autoinducer 1 sensor kinase/phosphatase LuxN
KEGG ortholog K15850
Symbol: luxN
EC: 2.7.13.3, 3.1.3.-

## Pathways
  Two-component system (map02020)
  Quorum sensing (map02024)

## Functional classification
  Enzymes > 2. Transferases > 2.7  Transferring phosphorus-containing groups > 2.7.13  Protein-histidine kinases > 2.7.13.3  histidine kinase
  Enzymes > 3. Hydrolases > 3.1  Acting on ester bonds > 3.1.3  Phosphoric-monoester hydrolases > 3.1.3.-
  Protein kinases > Histidine protein kinases > Lux family
  Two-component system > Lux family > LuxQN/CqsS-LuxU-LuxO

## References
  Milton DL. Quorum sensing in vibrios: complexity for diversification. Int J Med Microbiol 296:61-71 (2006) PMID:16487746 [Vibrio]
  Waters CM and Bassler BL. Quorum sensing: cell-to-cell communication in bacteria. Annu Rev Cell Dev Biol 21:319-46 (2005) PMID:16212498 [V.harveyi]
  Henke JM and Bassler BL. Three parallel quorum-sensing systems regulate gene expression in Vibrio harveyi. J Bacteriol 186:6902-14 (2004) PMID:15466044 [V.harveyi, V. cholerae]
